IMP biosynthesis via de novo pathway in Methanococcus maripaludis (strain C7 / ATCC BAA-1331)

Class: Purine metabolism

Sub-pathway: 5-formamido-1-(5-phospho-D-ribosyl)imidazole-4-carboxamide from 5-amino-1-(5-phospho-D-ribosyl)imidazole-4-carboxamide (formate route)
Step 1 of 1: 5-formaminoimidazole-4-carboxamide-1-(beta)-D-ribofuranosyl 5'-monophosphate synthetase, gene purP (MmarC7_0618), UniProt A6VGV9, EC 6.3.4.23
  5-amino-1-(5-phospho-beta-D-ribosyl)imidazole-4-carboxamide + formate + ATP = 5-formamido-1-(5-phospho-D-ribosyl)imidazole-4-carboxamide + ADP + phosphate [RHEA:24836]
  Cofactors: Mg(2+), Mn(2+)
  Evidence for the pathway: by sequence model

Sub-pathway: IMP from 5-formamido-1-(5-phospho-D-ribosyl)imidazole-4-carboxamide
Step 1 of 1: IMP cyclohydrolase, gene purO (MmarC7_0555), UniProt A6VGP7, EC 3.5.4.10
  IMP + H2O = 5-formamido-1-(5-phospho-D-ribosyl)imidazole-4-carboxamide [RHEA:18445]
  Evidence for the pathway: by sequence model

Sub-pathway: N(1)-(5-phospho-D-ribosyl)glycinamide from 5-phospho-alpha-D-ribose 1-diphosphate
Step 2 of 2: Phosphoribosylamine--glycine ligase, gene purD (MmarC7_1390), UniProt A6VJ27, EC 6.3.4.13
  5-phospho-beta-D-ribosylamine + glycine + ATP = N(1)-(5-phospho-beta-D-ribosyl)glycinamide + ADP + phosphate + H(+) [RHEA:17453]
  Cofactors: Mg(2+), Mn(2+)
  Evidence for the pathway: by sequence model

Sub-pathway: N(2)-formyl-N(1)-(5-phospho-D-ribosyl)glycinamide from N(1)-(5-phospho-D-ribosyl)glycinamide (formate route)
Step 1 of 1: Formate-dependent phosphoribosylglycinamide formyltransferase, gene purT (MmarC7_1122), UniProt A6VIB2, EC 6.3.1.21
  N(1)-(5-phospho-beta-D-ribosyl)glycinamide + formate + ATP => N(2)-formyl-N(1)-(5-phospho-beta-D-ribosyl)glycinamide + ADP + phosphate + H(+) [RHEA:24829]
  Function: Involved in the de novo purine biosynthesis. Catalyzes the transfer of formate to 5-phospho-ribosyl-glycinamide (GAR), producing 5-phospho-ribosyl-N-formylglycinamide (FGAR). Formate is provided by PurU via hydrolysis of 10-formyl-tetrahydrofolate.
  Evidence for the pathway: by sequence model

Sub-pathway: 5-amino-1-(5-phospho-D-ribosyl)imidazole from N(2)-formyl-N(1)-(5-phospho-D-ribosyl)glycinamide
Step 1 of 2: Phosphoribosylformylglycinamidine synthase subunit PurQ, gene purQ (MmarC7_1178), UniProt A6VIG8, EC 6.3.5.3, 3.5.1.2
  N(2)-formyl-N(1)-(5-phospho-beta-D-ribosyl)glycinamide + L-glutamine + ATP + H2O = 2-formamido-N(1)-(5-O-phospho-beta-D-ribosyl)acetamidine + L-glutamate + ADP + phosphate + H(+) [RHEA:17129]
  L-glutamine + H2O = L-glutamate + NH4(+) [RHEA:15889]
  Location: Cytoplasm
  Evidence for the pathway: by sequence model
Step 2 of 2: Phosphoribosylformylglycinamidine cyclo-ligase, gene purM (MmarC7_0500), UniProt A6VGJ3, EC 6.3.3.1
  2-formamido-N(1)-(5-O-phospho-beta-D-ribosyl)acetamidine + ATP = 5-amino-1-(5-phospho-beta-D-ribosyl)imidazole + ADP + phosphate + H(+) [RHEA:23032]
  Location: Cytoplasm
  Evidence for the pathway: by sequence model
